Ortholog: 116 kDa U5 small nuclear ribonucleoprotein component
KEGG ortholog K12852
Symbol: EFTUD2

Pathways
Spliceosome (map03040)

Diseases
Mandibulofacial dysostosis with microcephaly (H01838)

Functional classification
KEGG Orthology (KO) > Brite Hierarchies > Protein families: genetic information processing > Spliceosome
Spliceosome > Complex B > U4/U6.U5 tri-snRNP components > U5 snRNP specific factors
Spliceosome > Complex C > U4/U6.U5 tri-snRNP components > U5 SnRNP specific factors

Genes in model organisms
Homo sapiens (human): EFTUD2
Mus musculus (house mouse): Eftud2
Drosophila melanogaster (fruit fly): CG4849
Caenorhabditis elegans (nematode): eftu-2
Arabidopsis thaliana (thale cress): MEE5, AT5G25230
Rattus norvegicus (rat): Eftud2
Danio rerio (zebrafish): eftud2
Schizosaccharomyces pombe (fission yeast): cwf10
Oryza sativa japonica (Japanese rice): 4341492

References
Lines MA et al. Haploinsufficiency of a spliceosomal GTPase encoded by EFTUD2 causes mandibulofacial dysostosis with microcephaly. Am J Hum Genet 90:369-77 (2012) doi:10.1016/j.ajhg.2011.12.023
